Caption: Interaction between estrogen receptor (ER) and human epidermal growth factor -2 (HER2) pathways. In ER+/HER2+ tumors, the hyperactivation of HER2 signaling activates downstream kinases and downregulates ER expression, not only at the protein level but also at mRNA expression. EGFR: epidermal growth factor receptor; HER3: human epidermal growth factor -3; HER4: human epidermal growth factor -4; P: phosphorylated; MAPK: mitogen-activated protein kinase; PI3K: phosphoinositide-3-kinase; CoA: coactivator; G-protein: Guanine nucleotide binding protein; AKT: protein kinase B; SRC: steroid receptor coactivator. (Adapted from “HER2 Signaling Pathway”, by BioRender.com (2022). Retrieved from https://app.biorender.com/biorender-templates, accessed on 1 July 2022).
Paper: Targeted Therapeutic Options and Future Perspectives for HER2-Positive Breast Cancer. Angelica Ferrando-Díez, et al. Cancers (Basel). 2022 Jul;14(14):3305. PMC9320771, F1
Pathway figure: Targeted Therapeutic Options and Future Perspectives for HER2-Positive Breast Cancer
